MNXR130746: subtilisin

Reaction: NH2-NIDIS-OH + Ac-LVSAA = Ac-LVSAANIDIS + H2O
Not balanced or not checked.
Compounds:
- NH2-NIDIS-OH (MNXM163522; sabiorkM:26902)
- Ac-LVSAA (MNXM166842; sabiorkM:26906)
- Ac-LVSAANIDIS (MNXM166843; sabiorkM:26907)
- H2O (WATER; mnx:WATER), H2O, charge 0, SMILES [H]O[H]
EC numbers: 3.4.21.62 (subtilisin)

The same reaction in each source database:
- SABIO-RK 11732: H2O + Ac-LVSAANIDIS = NH2-NIDIS-OH + Ac-LVSAA
